A mathematical model

Compartments: Ca_store; C; ERM

Species
- inactiveIP3R [ERM]: initial 0
- Ca_C [C]: initial 0
- noninactiveIP3R [ERM]: initial 0
- Ca_Ca_store [Ca_store]: initial 0
- IP3_C [C]: initial 0

Reactions
1. h_reaction_IP3Rinactivation: noninactiveIP3R [ERM] <=> inactiveIP3R [ERM]
   modifier: Ca_C [C]
   rate = - ((KD_inh_Ca_IP3R - ((Ca_C + KD_inh_Ca_IP3R) * h)) * Kon_Ca_IP3R)
   with KD_inh_Ca_IP3R = 0.2 uM, Kon_Ca_IP3R = 2.7 molecules.um-2.uM-1.s-1
   in ERM
2. ER_leak_flux: Ca_C [C] <=> Ca_Ca_store [Ca_store]
   rate = - (vL * (1.0 - (Ca_C / Ca_Ca_store)))
   with vL = 0 uM.um.s-1
   in ERM
3. IP3R_flux: Ca_C [C] <=> Ca_Ca_store [Ca_store]
   modifier: IP3_C [C]
   rate = - (Jmax2 * (1.0 - (Ca_C / Ca_Ca_store)) * pow((h * IP3_C * Ca_C / (IP3_C + KD_IP3_IP3R) / (Ca_C + KD_act_Ca_IP3R)),3.0))
   with Jmax2 = 200 uM.um.s-1
   in ERM
4. SERCA_flux: Ca_C [C] <=> Ca_Ca_store [Ca_store]
   rate = (vP * (Ca_C ^ 2.0) / ((kP ^ 2.0) + (Ca_C ^ 2.0)))
   with kP = 1.3 uM, vP = 0.3 uM.um.s-1
   in ERM

Parameters
KD_act_Ca_IP3R = 0.2 uM; KD_IP3_IP3R = 0.1 uM; IP3R = pow((h * IP3_C * Ca_C / (IP3_C + KD_IP3_IP3R) / (Ca_C + KD_act_Ca_IP3R)),3.0) 1; h = (noninactiveIP3R / (noninactiveIP3R + inactiveIP3R)) 1

This is aCalcium-ER_flux_Falkenburger_etal_2013 (Virtual Cell model, repository virtualcell/vcdb).



cloned from 'aCalcium-ER_flux_Falkenburger_etal_2013' owned by user ModelBrick
cloned from 'FalkenburgerDicksonHille2013' owned by user hillelab
cloned from 'FDH2011' owned by user bfalken
model published as Falkenburger, Jensen, Hille, Journal of General Physiology, Feb. 2010. 
Application of Oxo-M is from t=100-130 s.
Activation of VSP is from t =100-102 s.